Protoheme biosynthesis in Xylella fastidiosa (strain 9a5c)

Class: Porphyrin-containing compound metabolism

Sub-pathway: protoheme from protoporphyrin-IX
Step 1 of 1: Ferrochelatase, gene hemH (XF_0566), UniProt Q9PFU1, EC 4.98.1.1
  heme b + 2 H(+) = protoporphyrin IX + Fe(2+) [RHEA:22584]
  Location: Cytoplasm
  Function: Catalyzes the ferrous insertion into protoporphyrin IX.
  Evidence for the pathway: by sequence model
